Automatic matches of the figure's words to Homo sapiens gene names (unchecked): BUB3, BUB1B, SUGT1, CENPH, CENPC, CENPF, ZW10, DCTN2, KIF22, MAD2L1, PAFAH1B1, SMC1A, PSEN2, CENPE, BUB1, SUMO3, PSEN1

Caption: Signaling by spindle attachment defects. Two independent pathways act to delay anaphase. The spindle attachment pathway senses kinetochore tension and is especially efficient for detecting monotelic and syntelic attachments, and the DNA damage pathway acts as an additional mechanism that responds to DSB generated by merotelic attachments. When kinetochore attachment defects are undetected, for example in tumors with a CIN phenotype (grey), merotelic attachments and DSB increase, leading to activation of the DNA damage pathway and ultimately to mitotic slippage.
Paper: Merotelic attachments and non-homologous end joining are the basis of chromosomal instability. Astrid Alonso Guerrero, et al. Cell Div. 2010;5:13-13. PMC2878296, F2
Pathway figure: Signaling by spindle attachment defects
